Curated chemical-gene interactions, Comparative Toxicogenomics Database
Organism: Rattus norvegicus

Effects on cell and tissue processes:
- the compound inhibits the reaction [rutecarpine results in increased positive regulation of potassium ion export across plasma membrane], in Colon, Intestinal Mucosa (PMID 18187619)

Compound: 6-cyano-4-(N-ethylsulfonyl-N-methylamino)-3-hydroxy-2,2-dimethylchromane (MeSH C103474)
